Perniola Krajewska Carnevale syndrome
Organism: Homo sapiens
Source: DisGeNet, disease

Members (2):
AHSG, ITGB6